Isopentenyl diphosphate biosynthesis via DXP pathway in Helicobacter pylori (strain HPAG1)

Class: Isoprenoid biosynthesis

Sub-pathway: isopentenyl diphosphate from 1-deoxy-D-xylulose 5-phosphate
Step 1 of 6: 1-deoxy-D-xylulose 5-phosphate reductoisomerase, gene dxr (HPAG1_0217), UniProt Q1CUT8, EC 1.1.1.267
  1-deoxy-D-xylulose 5-phosphate + NADPH + H(+) => 2-C-methyl-D-erythritol 4-phosphate + NADP(+) [RHEA:13717]
  Cofactors: Mg(2+), Mn(2+)
  Function: Catalyzes the NADPH-dependent rearrangement and reduction of 1-deoxy-D-xylulose-5-phosphate (DXP) to 2-C-methyl-D-erythritol 4-phosphate (MEP).
  Evidence for the pathway: by sequence model
Step 2 of 6: Bifunctional enzyme IspD/IspF, gene ispDF (HPAG1_0427), UniProt Q1CU78, EC 2.7.7.60, 4.6.1.12
  2-C-methyl-D-erythritol 4-phosphate + CTP + H(+) = 4-CDP-2-C-methyl-D-erythritol + diphosphate [RHEA:13429]
  4-CDP-2-C-methyl-D-erythritol 2-phosphate = 2-C-methyl-D-erythritol 2,4-cyclic diphosphate + CMP [RHEA:23864]
  Cofactors: a divalent metal cation
  Function: Bifunctional enzyme that catalyzes the formation of 4-diphosphocytidyl-2-C-methyl-D-erythritol from CTP and 2-C-methyl-D-erythritol 4-phosphate (MEP) (IspD), and catalyzes the conversion of 4-diphosphocytidyl-2-C-methyl-D-erythritol 2-phosphate (CDP-ME2P) to 2-C-methyl-D-erythritol 2,4-cyclodiphosphate (ME-CPP) with a corresponding release of cytidine 5-monophosphate (CMP) (IspF).
  Evidence for the pathway: by sequence model
Step 3 of 6: 4-diphosphocytidyl-2-C-methyl-D-erythritol kinase, gene ispE (HPAG1_1369), UniProt Q1CRI6, EC 2.7.1.148
  4-CDP-2-C-methyl-D-erythritol + ATP = 4-CDP-2-C-methyl-D-erythritol 2-phosphate + ADP + H(+) [RHEA:18437]
  Function: Catalyzes the phosphorylation of the position 2 hydroxy group of 4-diphosphocytidyl-2C-methyl-D-erythritol.
  Evidence for the pathway: by sequence model
Step 4 of 6: Bifunctional enzyme IspD/IspF, gene ispDF (HPAG1_0427), UniProt Q1CU78, EC 2.7.7.60, 4.6.1.12
  2-C-methyl-D-erythritol 4-phosphate + CTP + H(+) = 4-CDP-2-C-methyl-D-erythritol + diphosphate [RHEA:13429]
  4-CDP-2-C-methyl-D-erythritol 2-phosphate = 2-C-methyl-D-erythritol 2,4-cyclic diphosphate + CMP [RHEA:23864]
  Cofactors: a divalent metal cation
  Function: Bifunctional enzyme that catalyzes the formation of 4-diphosphocytidyl-2-C-methyl-D-erythritol from CTP and 2-C-methyl-D-erythritol 4-phosphate (MEP) (IspD), and catalyzes the conversion of 4-diphosphocytidyl-2-C-methyl-D-erythritol 2-phosphate (CDP-ME2P) to 2-C-methyl-D-erythritol 2,4-cyclodiphosphate (ME-CPP) with a corresponding release of cytidine 5-monophosphate (CMP) (IspF).
  Evidence for the pathway: by sequence model
Step 5 of 6: 4-hydroxy-3-methylbut-2-en-1-yl diphosphate synthase (flavodoxin), gene ispG (HPAG1_0608), UniProt Q1CTP7, EC 1.17.7.3
  (2E)-4-hydroxy-3-methylbut-2-enyl diphosphate + oxidized [flavodoxin] + H2O + 2 H(+) = 2-C-methyl-D-erythritol 2,4-cyclic diphosphate + reduced [flavodoxin] [RHEA:43604]
  Cofactors: [4Fe-4S] cluster
  Function: Converts 2C-methyl-D-erythritol 2,4-cyclodiphosphate (ME-2,4cPP) into 1-hydroxy-2-methyl-2-(E)-butenyl 4-diphosphate.
  Evidence for the pathway: by sequence model
Step 6 of 6: 4-hydroxy-3-methylbut-2-enyl diphosphate reductase, gene ispH (HPAG1_0992), UniProt Q1CSL3, EC 1.17.7.4
  isopentenyl diphosphate + 2 oxidized [2Fe-2S]-[ferredoxin] + H2O = (2E)-4-hydroxy-3-methylbut-2-enyl diphosphate + 2 reduced [2Fe-2S]-[ferredoxin] + 2 H(+) [RHEA:24488]
  dimethylallyl diphosphate + 2 oxidized [2Fe-2S]-[ferredoxin] + H2O = (2E)-4-hydroxy-3-methylbut-2-enyl diphosphate + 2 reduced [2Fe-2S]-[ferredoxin] + 2 H(+) [RHEA:24825]
  Cofactors: [4Fe-4S] cluster
  Evidence for the pathway: by sequence model
